ERBB3
Organism: Homo sapiens

Complexes listed under this subunit:
ERBB3 x4, S6B291 x4 [PDB; PDB:5cus]
ERBB3 x2 [PDB; PDB:7d85, PDB:6kbi, PDB:3lmg, PDB:2l9u, PDB:3kex, PDB:7bhe, PDB:7bhf, PDB:1m6b]